RHEA:29579: Fe(2+)(in) + H(+)(in) = Fe(2+)(out) + H(+)(out)

Left side:
- Fe(2+) [iron(2+)] (inside): CHEBI:29033; formula Fe, charge 2; SMILES [Fe+2]
- H(+) [hydron] (inside): CHEBI:15378; formula H, charge 1; SMILES [H+]
Right side:
- Fe(2+) [iron(2+)] (outside): CHEBI:29033; formula Fe, charge 2; SMILES [Fe+2]
- H(+) [hydron] (outside): CHEBI:15378; formula H, charge 1; SMILES [H+]
Reaction SMILES (left to right): [Fe+2].[H+]>>[Fe+2].[H+]
Status: approved, transport across a membrane, chemically balanced.
Cross-references: Reactome R-HSA-435171.3; Reactome R-HSA-435349.3; EcoCyc RXN0-2421; MetaCyc RXN0-2421

Enzymes curated in Swiss-Prot (3 proteins, 3 organisms):
- Homo sapiens (Human): SLC11A2, Natural resistance-associated macrophage protein 2 (P49281; experimental; PMID:17109629, PMID:17293870, PMID:39824808)
- Mus musculus (Mouse): Slc11a2, Natural resistance-associated macrophage protein 2 (P49282; experimental; PMID:16475818)
- Rattus norvegicus (Rat): Slc11a2, Natural resistance-associated macrophage protein 2 (O54902; experimental; PMID:16091957, PMID:29317744, PMID:9242408)

Literature: PMID:15641799, PMID:22736759, PMID:31619456, PMID:28754960, PMID:33865868, PMID:9242408
